O(2)-(2,4-dinitrophenyl) 1-(4-(N,N-diethylcarboxamido)piperazin-1-yl)diazen-1-ium 1,2-diolate
Rattus norvegicus, Comparative Toxicogenomics Database, MeSH C495194

Interactions in context:
- O(2)-(2,4-dinitrophenyl) 1-(4-(N,N-diethylcarboxamido)piperazin-1-yl)diazen-1-ium 1,2-diolate promotes the reaction [Arsenic results in increased phosphorylation of and results in increased activity of MAPK1 protein] (PMID 15210857)
- O(2)-(2,4-dinitrophenyl) 1-(4-(N,N-diethylcarboxamido)piperazin-1-yl)diazen-1-ium 1,2-diolate promotes the reaction [Arsenic results in increased phosphorylation of and results in increased activity of MAPK3 protein] (PMID 15210857)
- O(2)-(2,4-dinitrophenyl) 1-(4-(N,N-diethylcarboxamido)piperazin-1-yl)diazen-1-ium 1,2-diolate promotes the reaction [Arsenic results in increased phosphorylation of and results in increased activity of MAPK8 protein] (PMID 15210857)
- O(2)-(2,4-dinitrophenyl) 1-(4-(N,N-diethylcarboxamido)piperazin-1-yl)diazen-1-ium 1,2-diolate promotes the reaction [Arsenic results in increased phosphorylation of and results in increased activity of MAPK9 protein] (PMID 15210857)
